# Selamectin (USAN/INN)
KEGG drug D05813

[Properties]
- Formula: C43H63NO11
- Exact mass: 769.4401
- Mol weight: 769.96

[Efficacy]
- Antiparasitic (veterinary)

[Comment]
- Avermectin derivative
- veterinary medicine

[Cross-references]
- CAS: 165108-07-6
- PubChem: 47207474
- ChEBI: 177562
- LigandBox: D05813
